secernin
KEGG ortholog K14358
Symbol: SCRN

Functional classification
* KEGG Orthology (KO) > Brite Hierarchies > Protein families: metabolism > Peptidases and inhibitors
* Peptidases and inhibitors > Cysteine peptidases > Family C69

Genes in model organisms
* Homo sapiens (human): SCRN3, SCRN2, SCRN1
* Mus musculus (house mouse): Scrn2, Scrn1, Scrn3
* Drosophila melanogaster (fruit fly): CG10098
* Rattus norvegicus (rat): Scrn3, Scrn2, Scrn1
* Danio rerio (zebrafish): scrn3, scrn2

References
* Way G et al. Purification and identification of secernin, a novel cytosolic protein that regulates exocytosis in mast cells. Mol Biol Cell 13:3344-54 (2002) doi:10.1091/mbc.E01-10-0094
